Pathway: glycine biosynthesis
Organism: Desulfatibacillum aliphaticivorans

Class: Amino-acid biosynthesis

Sub-pathway: glycine from L-serine
Step 1 of 1: Serine hydroxymethyltransferase, gene glyA (Dalk_3310), UniProt B8FJ72, EC 2.1.2.1
  (6R)-5,10-methylene-5,6,7,8-tetrahydrofolate + glycine + H2O = (6S)-5,6,7,8-tetrahydrofolate + L-serine [RHEA:15481]
  Cofactors: pyridoxal 5'-phosphate
  Location: Cytoplasm
  Evidence for the pathway: by sequence model
